Nitrogen Metabolism in an organism that the file does not name
Subsystem of OptFlux repository model iMG746, a genome-scale metabolic model of an organism that the file does not name. It holds 3 reactions and 3 genes.

- 5 H + 3 Nicotinamide-adenine-dinucleotide--reduced + Nitrite -> 2 H2O + 3 Nicotinamide-adenine-dinucleotide + Ammonium in the cytoplasm. nitrite Reductase NADH (EC 1.7.1.15, 1.7.1.4), encoded by Mbar_A1597 or Mbar_A2618.
- 5 H + 3 Nicotinamide-adenine-dinucleotide-phosphate--reduced + Nitrite -> 2 H2O + 3 Nicotinamide-adenine-dinucleotide-phosphate + Ammonium in the cytoplasm. nitrite Reductase NADPH (EC 1.7.1.4), encoded by Mbar_A1597 or Mbar_A2618.
- 4-Aminobutanoate + H + L-Histidine <-> H2O + Homocarnosine in the cytoplasm. alpha-Aminobutyryl histidine hydrolase, encoded by Mbar_A3039.